Text mining of the figure suggests these Mus musculus genes: Os, ci, Impact, Ctrl

Caption: Induced glutathione and reduced beta-alanine metabolism during IS sensing and signaling in response to oxidative stress. (A) Metabolomic analysis of IS-treated cells compared with control. Relative metabolite abundance of the glutathione metabolism, TCA cycle, urea cycle, oxidate pentose phosphate pathway (PPP), and glycosis are plotted. Color code: orange, P < 0.05; yellow, 0.10 > P > 0.05; white, P > 0.10; gray, not analyzed. (B) Pathway analysis based on impact and P value showing that glutathione metabolism is enhanced and beta-alanine is reduced in IS-treated cells compared with control. Larger circles farther from the y axis and orange-red color show higher impact of pathway. P-CoA, pantothenate and co-A biosynthesis; P, propanoate metabolism; CC, citrate cycle; GST, glycine, serine, and threonine metabolism. *P < 0.05 and **P < 0.01.
Paper: Remote sensing and signaling in kidney proximal tubules stimulates gut microbiome-derived organic anion secretion. Jitske Jansen, et al. Proc Natl Acad Sci U S A. 2019 Aug 6;116(32):16105-16110. PMC6689987, F5
Pathway figure: Induced glutathione and reduced beta-alanine metabolism during IS sensing and signaling in response to oxidative stress
